Target: NUP42
Organism: Homo sapiens
Identifier: O15504
Protein name: Nucleoporin NUP42

Regulation collected from pathway and interaction resources:
- Signalling regulators without a cited paper, each inhibits NUP42: PRKCI [KEGG]
- Signalling regulators without a cited paper, each activates NUP42: RCC1 [Wang]
- Binding partners, no direction known: APC [SPIKE; PMID 20936779]; GLE1 [HINT, HPRD; PMID 29899397, 33961781, 16000379]

Intercellular roles and location: intracellular